HIV-1 extracellular Vpr action on astrocytic functions
Human Immunodeficiency Virus Viral Protein R as an Extracellular Protein in Neuropathogenesis. Adriano Ferrucci, et al. Adv Virus Res. ;81:165-199. PMC3731056, F3

Model of HIV-1 extracellular Vpr action on astrocytic functions. A decrease in Vpr-induced intracellular ATP might be a direct consequence of Vpr binding to the adenine nucleotide translocator (ANT) on the inner mitochondrial membrane. Indeed, Vpr might halt the physiological transport of ATP molecules produced during the tricarboxylic acid (TCA) cycle, lowering the cytosolic availability of ATP, with consequences for all cellular ATP-driven reactions. One such reaction is characterized by a decrease in reduced glutathione (GSH), the main cellular antioxidant, which is synthesized in two ATP-dependent reactions by the initial formation of cysteine–glutamate (Cys–Glu) (through the action of glutamyl-cysteine synthase [γ-GCS]) and the subsequent formation of GSH on addition of glycine (Gly) (by glutathione synthetase [GSH-S]). GSH functions as an electron donor in all cellular redox reactions by detoxifying ROS produced as byproducts of physiological cellular metabolism. Decreased concentration of reduced GSH may also cause a shift toward production of oxidized glutathione (GSSG), which then no longer acts as an electron donor and hence induces the intracellular accumulation of ROS. ROS buildup in astrocytes then leads to activation of the nuclear factor kappa-light-chain-enhancer of activated B cells (NF-κB) signaling pathway, which induces transcription of NF-κB-dependent promoters, including the HIV long terminal repeat (LTR), hence increasing viral transactivation and viral particle production from persistently infected astrocytes. Conversely, decreased GSH synthesis may also be caused by impaired glutamate uptake from firing neurons, thus inducing excitotoxicity, and may affect the release of neuroprotective factors (lactate and GSH) on which neurons rely for their metabolism. This cascade of events, in turn, is predicted to be indicative of disease progression because patients in late-stage disease show increased levels of extracellular Vpr in the serum and the cerebrospinal fluid, which may ultimately escalate and induce neurocognitive impairment. ARE, antioxidant responsive element; EAAT, excitatory amino acid transporter; GPx, glutathione peroxidase; GR, glutathione reductase; PBR, peripheral-type benzodiazepine receptor; PKC, protein kinase C; VDAC, voltage-dependent anion channel.

Text mining of the figure suggests these Mus musculus genes: gri, ag, Pbr, 106821731
